KEGG enrichment plots of volatile compounds in tomato fruits and leaves
Effects of Pelletized and Coated Organic Fertilizers on Flavor Compounds of Tomato Fruits and Leaves. Huiying Jiao, et al. Foods. 2024 Jun;13(11). PMC11171810, F6

KEGG enrichment plots of volatile compounds in tomato fruits and leaves. (a,c)—KEGG bubble plots of volatile compounds in tomato fruits and leaves; (b)—degradation metabolic pathway plots of aromatic compounds in tomato fruits, red circles represent enriched compounds and grey circles represent non-enriched compounds; color blocks represent FC values between different groups. (d)—Biosynthetic pathway map of terpenoids and steroids in tomato leaves, red circles represent compounds enriched for and grey circles represent compounds not enriched for; color blocks represent FC values between different groups. Note: (a,b)—fruit and (c,d)—leaf
